Pathway figure: CoVs on mitochondrial dynamics and autophagy as a quality control axis and the regulatory effect of melatonin.Coronaviruses impacts mitochondrial dynamics and mitophagy
Paper: SARS-CoV-2 and other coronaviruses negatively influence mitochondrial quality control: beneficial effects of melatonin. Saeed Mehrzadi, et al. Pharmacol Ther. 2021 Mar 1 ;224:107825-107825. PMC7919585, F2
Candidate Homo sapiens genes, from OCR of the figure and alias matching: ATG14, ATG12, ATG7, ATG3, ATG10, ATG5, PINK1, FIS1, BAX, OPA1, DIABLO, HTRA2, ENDOG

Caption: Effects of CoVs on mitochondrial dynamics and autophagy as a quality control axis and the regulatory effect of melatonin.Coronaviruses impacts mitochondrial dynamics and mitophagy. Coronaviruses such as SARS-CoV-2 inhibits mitochondrial fusion through suppressing deubiquitination of ubiquitylated forms of Mfn1 and Mfn2 by targeting mitochondrial deubiquitinase (). SARS-CoV promotes proteasomal degradation of Drp1 leading to induction of mitophagy (X.-Y. ). Some CoVs elevate the ratio of LC3-II/LC3-I leading to the autophagosome accumulation in infected cells (). SARS-CoV-2 targets USP30 protein and inhibits Parkin-mediated mitophagy (). Difference in the effect of various CoVs on autophagy may result from the fact that autophagy inhibits the replication of some viruses but promotes the replication of other (). Melatonin regulates mitochondrial dynamics through increasing Mfn2 and OPA1 expression and diminishing Drp1 expression (; ; X. ). Melatonin also regulates autophagy/mitophagy pathway (). In virus infected cells, melatonin shows different effect on autophagy markers including beclin-1, Atg5, Atg12 and Atg16L levels, and LC3-II/LC3-I ratio, dependent on the type of viruses and infection time (; ).
